UDP-N-acetyl-D-glucosamine:O-glycosyl-glycoprotein (N-acetyl-D-glucosamine to N-acetyl-D-galactosaminyl-R) beta-1,3-N-acetyl-D-glucosaminyltransferase
KEGG reaction R03513

Equation
UDP-N-acetyl-alpha-D-glucosamine + N-Acetyl-alpha-D-galactosaminyl-polypeptide <=> UDP + N-Acetyl-beta-D-glucosaminyl-(1->3)-N-acetyl-D-galactosaminyl-R

Compounds
* UDP (C00015, C9H14N2O12P2)
* UDP-N-acetyl-alpha-D-glucosamine (C00043, C17H27N3O17P2)
* N-Acetyl-beta-D-glucosaminyl-(1->3)-N-acetyl-D-galactosaminyl-R (C01306, C16H27N2O11R)
* N-Acetyl-alpha-D-galactosaminyl-polypeptide (C04387, C8H14NO6R)

Substrate-product pairs
* UDP / UDP-N-acetyl-alpha-D-glucosamine (RC00005)
* N-Acetyl-beta-D-glucosaminyl-(1->3)-N-acetyl-D-galactosaminyl-R / N-Acetyl-alpha-D-galactosaminyl-polypeptide (RC00049)

Enzymes
* acetylgalactosaminyl-O-glycosyl-glycoprotein beta-1,3-N-acetylglucosaminyltransferase (EC 2.4.1.147)
